A biosynthetic gene cluster
Organism: Myxococcus xanthus DK 1622 (NCBI taxon 246197)
Biosynthetic class: NRPS, Type I (release by macrolactonization); PKS, Trans-AT type I
Locus: CP000113.1, positions 4726438-4809194. Evidence linking the locus to the compound: Knock-out studies
Annotation: completeness complete, quality questionable.

Genes, in cluster order
MXAN_3928 (ABF89352.1; 332 aa, - strand): radical SAM domain protein. predicted role: biosynthetic, additional; domains Fer4_12, PF04055
MXAN_3929 (ABF89309.1; 346 aa, - strand): hypothetical protein
lspA (MXAN_3930, ABF90441.1; 175 aa, + strand): signal peptidase II. EC 3.4.23.36
taQ (MXAN_3931, ABF89350.1; 290 aa, - strand): methyltransferase. role: tailoring (shown by knock-out); domain order oMT
taP (MXAN_3932, ABF88102.1; 3037 aa, - strand): polyketide synthase. role: scaffold biosynthesis; domain order cMT - PKS_PP - PKS_KS(Trans-AT-KS) - Trans-AT_docking - PKS_DH2 - PKS_KR - cMT - ACP - PKS_ER - Thioesterase
taO (MXAN_3933, ABF92489.1; 5150 aa, - strand): mixed type I polyketide synthase - peptide synthetase. role: scaffold biosynthesis; domain order PKS_ER - PKS_KS(Trans-AT-KS) - Trans-AT_docking - PKS_DH2 - PKS_KR - PKS_PP - PKS_KS(Trans-AT-KS) - Trans-AT_docking - PKS_DH2 - PKS_PP - PKS_KS(Trans-AT-KS) - Trans-AT_docking - PKS_DH2 - PKS_KR - PKS_PP - PKS_KS(Trans-AT-KS) - Trans-AT_docking
taN (MXAN_3934, ABF87992.1; 485 aa, - strand): PfaD family protein. role: tailoring
Ta1 (MXAN_3935, ABF85931.1; 8982 aa, - strand): non-ribosomal peptide synthase/polyketide synthase Ta1. role: scaffold biosynthesis; domain order Condensation_LCL - AMP-binding - PCP - PKS_KS(Trans-AT-KS) - PKS_DHt - PKS_KR - PKS_PP - PKS_KS(Trans-AT-KS) - Trans-AT_docking - PKS_KR - PP-binding - PKS_KS(Trans-AT-KS) - Trans-AT_docking - PP-binding - PKS_KS(Trans-AT-KS) - Trans-AT_docking - PKS_DH2 - PKS_KR - PP-binding - PKS_KS(Trans-AT-KS) - Trans-AT_docking - ACP_beta - PKS_KS(Trans-AT-KS) - Trans-AT_docking - PKS_DH2 - PKS_KR - PP-binding - PKS_KS(Trans-AT-KS) - Trans-AT_docking - ACP_beta
taL (MXAN_3936, ABF92824.1; 2182 aa, - strand): polyketide synthase. role: scaffold biosynthesis (shown by knock-out); domain order PKS_KS(Trans-AT-KS) - PKS_DH2 - PKS_KR - ACP - PKS_KS(Trans-AT-KS) - Trans-AT_docking - PP-binding
taJ (MXAN_3937, ABF90561.1; 366 aa, - strand): luciferase-like monooxygenase. role: tailoring
taI (MXAN_3938, ABF89568.1; 2088 aa, - strand): polyketide synthase. role: scaffold biosynthesis (shown by knock-out); domain order GNAT - ACP - PKS_KS(Trans-AT-KS) - Trans-AT_docking - PKS_KR - ACP
taY (MXAN_3939, ABF92581.1; 247 aa, - strand): "putative enoyl-CoA-hydratase. role: tailoring; domain order ECH
taX (MXAN_3940, ABF86745.1; 262 aa, - strand): enoyl-CoA hydratase/isomerase family protein. role: tailoring; domain order ECH
taK (MXAN_3941, ABF92774.1; 417 aa, - strand): polyketide synthase. role: scaffold biosynthesis; domain order PKS_KS(Enediyne-KS)
taV (MXAN_3942, ABF91606.1; 657 aa, - strand): acyltranferase/malonyl CoA-acyl carrier protein transacylase. role: activation / processing (shown by knock-out); domain order PKS_AT - PKS_AT; EC 2.3.1.39
taH (MXAN_3943, ABF86324.1; 487 aa, - strand): cytochrome P450. role: tailoring; domains p450
lspA (MXAN_3944, ABF89615.1; 171 aa, - strand): signal peptidase II. EC 3.4.23.36
taF (MXAN_3945, ABF92623.1; 416 aa, - strand): HMGCoA synthase. role: tailoring
taE (MXAN_3946, ABF88942.1; 83 aa, - strand): acyl carier protein. role: scaffold biosynthesis; domain order PP-binding
MXAN_3947 (ABF88380.1; 325 aa, - strand): conserved hypothetical protein
taC (MXAN_3948, ABF90176.1; 420 aa, - strand): HMGCoA synthase. role: tailoring
taB (MXAN_3949, ABF90753.1; 79 aa, - strand): acyl-carrier protein. role: scaffold biosynthesis; domain order PP-binding
taA (MXAN_3950, ABF91060.1; 168 aa, - strand): NusG-like protein; NusG-like protein. role: regulation

Assembly line
Module 1 on Ta1 (PKS trans at): ketosynthase - ketoreductase (stereochemistry B) - dehydratase - ACP
Module 2 on Ta1 (PKS trans at): ketosynthase - ketoreductase (stereochemistry A) - ACP
Module 3 on Ta1 (PKS trans at): ketosynthase - ACP
Module 4 on Ta1 (PKS trans at): ketosynthase - ketoreductase (stereochemistry B) - dehydratase - ACP
Module 5 on Ta1 (PKS trans at): ketosynthase - ACP
Module 6 on Ta1 (PKS trans at): ketosynthase - ketoreductase (stereochemistry B) - dehydratase - ACP
Module 7 on Ta1 (PKS trans at): ketosynthase - ACP
Module 8 on taO (PKS trans at): ketosynthase - ketoreductase (stereochemistry B) - dehydratase - ACP
Module 9 on taO (PKS trans at): ketosynthase - dehydratase - ACP
Module 10 on taO (PKS trans at): ketosynthase - ketoreductase (stereochemistry B) - dehydratase - ACP
Module 11 on taO, taP (PKS trans at): ketosynthase - methyltransferase - ACP
Module 12 on taP (PKS trans at): ketosynthase - ketoreductase (stereochemistry B) - dehydratase - enoylreductase - methyltransferase - ACP

References: PMID 16835859

This cluster makes myxovirescin A1 (MIBiG BGC0001025).

Compounds
myxovirescin A1: C35H61NO8, 623.4397 Da; SMILES CCC[C@@H]1OC(=O)[C@@H](C)C[C@H](C)CCCCC(=O)CCCC(CC)\C=C\C=C(COC)\CC[C@@H](O)[C@@H](O)C[C@H](O)CNC1=O; bioactivity: antibacterial; database ids npatlas:NPA0423